# adhesin YadB/C
KEGG ortholog K12342
Symbol: yadB_C

Pathways
- Bacterial secretion system (map03070)

Functional classification
- KEGG Orthology (KO) > Brite Hierarchies > Protein families: signaling and cellular processes > Secretion system
- Secretion system > Type V secretion system > Autotransporter-2 (AT-2) family

Cross-references
- TC: 1.B.40.1.3 1.B.40.1.4

References
- Forman S et al. yadBC of Yersinia pestis, a new virulence determinant for bubonic plague. Infect Immun 76:578-87 (2008) doi:10.1128/IAI.00219-07
